Enzyme: Transferred to 1.11.1.24 and 1.11.1.25 and 1.11.1.26 and 1.11.1.27 and 1.11.1.28 and 1.11.1.29
EC 1.11.1.15
Class: Oxidoreductases > Acting on a peroxide as acceptor > Peroxidases

Comment
- Transferred entry: peroxiredoxin. Now described by EC 1.11.1.24, thioredoxin-dependent peroxiredoxin; EC 1.11.1.25, glutaredoxin-dependent peroxiredoxin; EC 1.11.1.26, NADH-dependent peroxiredoxin; EC 1.11.1.27, glutathione-dependent peroxiredoxin; EC 1.11.1.28, lipoyl-dependent peroxiredoxin; and EC 1.11.1.29, mycoredoxin-dependent peroxiredoxin.

History
- EC 1.11.1.15 created 2004, deleted 2020
